Caption: Fig 1. Two-compartment model of self-cytoprotection against stress as a result of the feedback control interactions among heme-, iron-, porphyrin-, and NO/CO-dependent pathways. The latter interactions are presented in the form of 2 self-regulated feedback loops where coordinated regulation of heme-dependent metabolism can defend against negative stress-induced consequences, among them enhanced cellular oxidant injury, vasospasm, and local inflammation. The left compartment shows how the feedback cycle is capable of suppressing the stress-induced activation of heme oxygenase-1 (HO-1 or HSP32). The right compartment shows how stress-induced activation of the HO-1-CO-cGMP pathway is capable of increasing intracellular cGMP as a protective response against vasospasm, whereas the NO-synthase- NO-cGMP pathway is suppressed by glucocorticosteroid hormones
Paper: Self-cytoprotection against stress: feedback regulation of heme- dependent metabolism. P.M. Schwartsburd. Cell Stress Chaperones. 2001 Jan;6(1):1-5. PMC434376, F1
Pathway figure: Self-cytoprotection against stress: feedback regulation of heme- dependent metabolism
